Organism: Homo sapiens
Cofactors: 2 FAD, 2 Flavin Mononucleotide
EC: 1.3.1.2
Copies in the complex: 2

Function
Involved in pyrimidine base degradation. Catalyzes the reduction of uracil and thymine. Also involved the degradation of the chemotherapeutic drug 5-fluorouracil.

Reactions catalysed
Dihydrouracil + NADP <=> Uracil + NADPH
Uracil + NADP => Dihydrouracil + NADPH
Thymine + NADP => Dihydrothymine + NADPH
Fluorouracil + NADPH + Hydrogen Ion => 5,6-Dihydro-5-fluorouracil + NADP

Enzyme or complex: Dihydropyrimidine dehydrogenase [NADP(+)] (DPYD, UniProt Q12882)